Kinase or kinase group: MAPKAPK5 (MAPK activated protein kinase 5)
Species: Homo sapiens
Database: Phospho.ELM

Substrates and sites (1):
- TP53 (tumor protein p53): S37
